Organism: Escherichia coli K-12 MG1655
Source: RegulonDB 14.5
Location: 2413470-2416891, forward strand
Promoter sequences: the transcription start is the capital letter

Genes in order:
1. ackA (b2296): acetate kinase
2. pta (b2297): phosphate acetyltransferase

Transcription units:
- ackA, pta; activated by DNA-binding transcriptional regulator CreB-phosphorylated. Strong evidence, PMID 30591570, 7883769, 33417680.
- pta, from promoter ptap (sigma70), start -261 from pta, sequence gctgatggatggtcgtctggacgctgttgtattcactggtggtatcggtgaaaatgccgcAatggttcgtgaactgtctct. Strong evidence, PMID 30591570, 7883769, 23274360.
- ackA, from promoter ackAp (sigma32), start -11 from ackA, sequence ggtgtcatcatgcgctacgctctatggctccctgacgtttttttagccacgtatcaattaTaggtacttccatgtcgagta; activated by FNR, ArcA-phosphorylated, Nac. Unrated evidence, PMID 7934904, 23274360, 30810277.

Operon: ackA-pta
